A KEGG module

Reaction steps
Step 1: D-Fructose 6-phosphate => D-Mannose 6-phosphate. D-Mannose 6-phosphate <=> D-Fructose 6-phosphate (R00772, EC 5.3.1.8); catalysed by mannose-6-phosphate isomerase (manA, MPI, K01809), glucose/mannose-6-phosphate isomerase (pgi-pmi, K15916), mannose-1-phosphate guanylyltransferase / mannose-6-phosphate isomerase (algA, xanB, K16011), mannose-6-phosphate isomerase (pmi, K28465). Genes: human MPI; budding yeast PMI40; Arabidopsis DIN9, MEE31; E. coli manA.
Step 2: D-Mannose 6-phosphate => D-Mannose 1-phosphate. D-Mannose 6-phosphate <=> D-Mannose 1-phosphate (R01818, EC 5.4.2.8); catalysed by phosphomannomutase (manB, K01840), phosphomannomutase / phosphoglucomutase (pmm-pgm, K15778), mannose-1-phosphate guanylyltransferase / phosphomannomutase (K16881). Genes: human PMM1, PMM2; E. coli cpsG.
Step 3: D-Mannose 1-phosphate => GDP-mannose. GTP + D-Mannose 1-phosphate <=> Diphosphate + GDP-mannose (R00885, EC 2.7.7.13); catalysed by mannose-1-phosphate guanylyltransferase (GMPP, K00966), mannose-1-phosphate guanylyltransferase (manC, cpsB, K00971), mannose-1-phosphate guanylyltransferase / mannose-6-phosphate isomerase (algA, xanB, K16011), mannose-1-phosphate guanylyltransferase / phosphomannomutase (K16881). Genes: human GMPPB, GMPPA; budding yeast PSA1; Arabidopsis AT1G74910, AT2G04650, CYT1, AT3G55590, AT4G30570; E. coli cpsB.
Step 4: GDP-mannose => GDP-4-dehydro-6-deoxy-D-mannose. GDP-mannose <=> GDP-4-dehydro-6-deoxy-D-mannose + H2O (R00888, EC 4.2.1.47); catalysed by GDPmannose 4,6-dehydratase (gmd, GMDS, K01711). Genes: human GMDS; Arabidopsis MUR1, GMD1; E. coli gmd.
Step 5: GDP-4-dehydro-6-deoxy-D-mannose => GDP-4-amino-4,6-dideoxy-alpha-D-mannose. GDP-4-amino-4,6-dideoxy-alpha-D-mannose + 2-Oxoglutarate <=> GDP-4-dehydro-6-deoxy-D-mannose + L-Glutamate (R10460, EC 2.6.1.102); catalysed by perosamine synthetase (per, rfbE, K13010).

Required orthologs, block by block
Step 1: mannose-6-phosphate isomerase (manA, MPI, K01809) or mannose-6-phosphate isomerase (pmi, K28465) or glucose/mannose-6-phosphate isomerase (pgi-pmi, K15916) or mannose-1-phosphate guanylyltransferase / mannose-6-phosphate isomerase (algA, xanB, K16011)
Step 2: phosphomannomutase (manB, K01840) or phosphomannomutase / phosphoglucomutase (pmm-pgm, K15778) or mannose-1-phosphate guanylyltransferase / phosphomannomutase (K16881)
Step 3: mannose-1-phosphate guanylyltransferase (GMPP, K00966) or mannose-1-phosphate guanylyltransferase (manC, cpsB, K00971) or mannose-1-phosphate guanylyltransferase / mannose-6-phosphate isomerase (algA, xanB, K16011) or mannose-1-phosphate guanylyltransferase / phosphomannomutase (K16881)
Step 4: GDPmannose 4,6-dehydratase (gmd, GMDS, K01711)
Step 5: perosamine synthetase (per, rfbE, K13010)

Logical definition
(K01809,K28465,K15916,K16011) (K01840,K15778,K16881) (K00966,K00971,K16011,K16881) K01711 K13010

The module described above: GDP-D-Rha4N biosynthesis, Fru-6P => GDP-D-Rha4N
KEGG module M01006
Type: Pathway module

Pathways
  Amino sugar and nucleotide sugar metabolism (map00520)
  O-Antigen nucleotide sugar biosynthesis (map00541)
  Metabolic pathways (map01100)
  Biosynthesis of nucleotide sugars (map01250)
